Pathway figure: Epithelial barrier function by lactobacilli
Paper: Genes and Molecules of Lactobacilli Supporting Probiotic Action. Sarah Lebeer, et al. Microbiol Mol Biol Rev. 2008 Dec;72(4):728-764. PMC2593565, F3
Possible Homo sapiens genes, matched automatically to the figure's text: LTA, EGFR, MYD88

Caption: Modulation of epithelial barrier function by lactobacilli. Several in vitro studies have identified signaling pathways that are involved in the interaction between lactobacilli and epithelial cells. The MAPKs p38, ERK1/2, and JNK have an important function in the dynamic regulation of the cell cytoskeleton, tight junctions (TJ), and other effectors of epithelium barrier function, and these MAPKs are often influenced by lactobacilli (see, e.g., reference ). Given the critical role of EGF signaling in many aspects of gastrointestinal physiology and epithelial repair, some beneficial effects of probiotics are also related to interference with this signaling (, ). Akt (or protein kinase B) plays a central role in promoting epithelial cell survival by lactobacilli by the inactivation of several proapoptotic pathways, including caspase 9 and caspase 3, and stimulation of cell proliferation by the activation of cell cycle regulators (see, e.g., reference ). Akt is generally activated in a phosphatidylinositol 3-kinase (PI3-K)-dependent manner by, e.g., EGF receptor (EGFr) signaling or TLR signaling. Additionally, inhibition of the activation of the NF-κB pathway that plays a key role in inflammatory responses seems to be a primary target of lactobacilli by inhibiting the ubiquitination and proteasome degradation of IκB and thus preventing the nuclear translocation of the NF-κB transcription factor (see, e.g., reference ). Clearly, a complex network of interacting signaling pathways can be influenced by lactobacilli. However, there is a general lack of knowledge of the Lactobacillus effector molecules and their corresponding host receptors mediating these effects (, , , , , , , , ) (double arrows indicate cross-signaling events; dotted lines indicate ligand-receptor interactions that are not yet well defined). PKC, protein kinase C.
